MNXR202659: reaction in the MetaNetX namespace

Reaction: N-acetylneuraminate + a ganglioside GT1c = a ganglioside GQ1c + H2O
Mass and charge balanced.
Compounds:
- N-acetylneuraminate (MNXM1106046; chebi:35418), C11H18NO9, charge -1, SMILES CC(=O)N[C@H]1[C@H]([C@H](O)[C@H](O)CO)OC(O)(C(=O)[O-])C[C@@H]1O
- a ganglioside GT1c (MNXM742666; chebi:141743), C63H98N5O47*2, charge -3, SMILES [*]C(=O)N[C@@H](CO[C@@H]1O[C@H](CO)[C@@H](O[C@@H]2O[C@H](CO)[C@H](O[C@@H]3O[C@H](CO)[C@H](O)[C@H](O[C@@H]4O[C@H](CO)[C@H](O)[C@H](O)[C@H]4O)[C@H]3NC(C)=O)[C@H](O[C@]3(C(=O)[O-])C[C@H](O)[C@@H](NC(C)=O)[C@H]([C@H](O)[C@@H](CO)O[C@]4(C(=O)[O-])C[C@H](O)[C@@H](NC(C)=O)[C@H]([C@H](O)[C@@H](CO)O[C@]5(C(=O)[O-])C[C@H](O)[C@@H](NC(C)=O)[C@H]([C@H](O)[C@H](O)CO)O5)O4)O3)[C@H]2O)[C@H](O)[C@H]1O)[C@@H]([*])O
- a ganglioside GQ1c (MNXM163285; chebi:90513), C74H114N6O55*2, charge -4, SMILES [*]C(=O)N[C@@H](CO[C@@H]1O[C@H](CO)[C@@H](O[C@@H]2O[C@H](CO)[C@H](O[C@@H]3O[C@H](CO)[C@H](O)[C@H](O[C@@H]4O[C@H](CO)[C@H](O)[C@H](O[C@]5(C(=O)[O-])C[C@H](O)[C@@H](NC(C)=O)[C@H]([C@H](O)[C@H](O)CO)O5)[C@H]4O)[C@H]3NC(C)=O)[C@H](O[C@]3(C(=O)[O-])C[C@H](O)[C@@H](NC(C)=O)[C@H]([C@H](O)[C@@H](CO)O[C@]4(C(=O)[O-])C[C@H](O)[C@@H](NC(C)=O)[C@H]([C@H](O)[C@@H](CO)O[C@]5(C(=O)[O-])C[C@H](O)[C@@H](NC(C)=O)[C@H]([C@H](O)[C@H](O)CO)O5)O4)O3)[C@H]2O)[C@H](O)[C@H]1O)[C@@H]([*])O
- H2O (WATER; mnx:WATER), H2O, charge 0, SMILES [H]O[H]

The same reaction in each source database:
- Rhea 77439: a ganglioside GQ1c + H2O = a ganglioside GT1c + N-acetylneuraminate
